Palmitoylation of NLRP3 by ZDHHC12, leading to NLRP3 degradation by the chaperone-mediated autophagy process (Human)
GO-CAM causal activity model. Organism: Homo sapiens.
Gene products: HSPA8, LAMP2, NLRP3, ZDHHC12

Activities in causal order:
1. protein-cysteine S-palmitoyltransferase activity, enabled by ZDHHC12 [PMID 36586411]
   input: NLRP3 [PMID 36586411]
   part of: negative regulation of NLRP3 inflammasome complex assembly [PMID 36586411]
   directly positively regulates (+) step 2 (HSPA8 protein-macromolecule adaptor activity) [PMID 36586411]
2. protein-macromolecule adaptor activity, enabled by HSPA8 [PMID 36586411]
   input: NLRP3 [PMID 36586411]; LAMP2 [PMID 36586411]
   part of: protein targeting to lysosome involved in chaperone-mediated autophagy (part of negative regulation of NLRP3 inflammasome complex assembly) [PMID 36586411]
   directly positively regulates (+) step 3 (LAMP2 signaling adaptor activity) [PMID 36586411]
3. signaling adaptor activity, enabled by LAMP2 [PMID 36586411]
   input: NLRP3 [PMID 36586411]
   occurs in: lysosomal membrane [PMID 11082038]
   part of: chaperone-mediated autophagy (part of protein catabolic process (part of negative regulation of NLRP3 inflammasome complex assembly)) [PMID 36586411]